Pathway figure: Diagram of red KEGG of AMPK signaling pathway
Paper: Molecular Pathways Linking High-Fat Diet and PM2.5 Exposure to Metabolically Abnormal Obesity: A Systematic Review and Meta-Analysis. Sagrario Lobato, et al. Biomolecules. 2024 Dec;14(12). PMC11674716, F13
Text mining of the figure suggests these Homo sapiens genes: ADIPOQ, F2, HNF4A, EEF2K, POC1A, CFTR, CIDEA, FAS, CD36, TSC2, INS, INSR, PDK1, PDK2, RHEB, MTOR

Caption: Diagram of red KEGG of AMPK signaling pathway. White squares: maps of biological pathways. Green boxes: genes or gene products. Circles: molecules. Solid line arrows: direct relationship or molecular interaction. Dashed line arrows: indirect relationship or unknown reaction. Green squares + arrows + circles + arrows = gene expression ratio. Highlighted in red are transcripts that show differential expression in liver tissue after individual and combined exposure to HFD and PM2.5. FAS is the protein encoded by Fasn
